Organism: Homo sapiens
Source: CORUM
Cell line: K562 cells
Purification: anti tag coimmunoprecipitation
Reference: PMID 21822215

Subunits (2):
- CUL2 (cullin 2): Cullin-2
- PRAME (PRAME nuclear receptor transcriptional regulator): Melanoma antigen preferentially expressed in tumors

Complex: PRAME-Cullin2 ubiquitin ligase complex
Functions: chromatin binding; nucleus; protein ubiquitination
